MNXR120542: reaction in the MetaNetX namespace

Reaction: 4-hydroxy-3-methylbenzyl alcohol (MNXM164300) + a reduced two electron carrier (MNXM36) = 2,4-xylenol (MNXM34525) + Acceptor (MNXM8975) + H2O (WATER)
Not balanced or not checked.
Compounds:
- 4-hydroxy-3-methylbenzyl alcohol (MNXM164300; metacycM:CPD-18289), C8H10O2, charge 0, SMILES CC1=CC(CO)=CC=C1O
- a reduced two electron carrier (MNXM36; metacycM:Donor-H2), H4*, charge 0, SMILES [H][*]([H])([H])[H]
- 2,4-xylenol (MNXM34525; chebi:34241), C8H10O, charge 0, SMILES CC1=CC(C)=C(O)C=C1
- Acceptor (MNXM8975; keggC:C00028)
- H2O (WATER; mnx:WATER), H2O, charge 0, SMILES [H]O[H]

The same reaction in each source database:
- MetaCyc RXN-16967: 2,4-xylenol + H2O + an oxidized electron carrier => 4-hydroxy-3-methylbenzyl alcohol + a reduced two electron carrier
- ModelSEED rxn44950: H2O + 2,4-Dimethylphenol + Acceptor = Donor-H2 + 4-hydroxy-3-methylbenzyl alcohol
